Type: synthetic organic

Targets:
1. BLM RecQ like helicase [BLM] (inhibitor, inhibition; pIC50 5.7; human; PMID 24012121)
2. WRN RecQ like helicase [WRN] (inhibitor, inhibition; pIC50 5.6; human; PMID 24012121)

Ligand: ML216